# 
Type: protein
Organism: Homo sapiens
Identifier: P0DOX5
Protein name: Immunoglobulin gamma-1 heavy chain

Targets:
 is a component of MPO-ANCA (complex). PMID 27464484
 is a component of Pr3-ANCA (complex). PMID 27464484